Dichlorodiphenyldichloroethane
Gallus gallus, Comparative Toxicogenomics Database, MeSH D003632

Interactions in context:
- Dichlorodiphenyldichloroethane inhibits the reaction [[6-fluorotestosterone co-treated with Norgestrel] binds to and results in increased activity of AR protein] (PMID 33049310)
- [DDT co-treated with o,p'-DDT co-treated with Mitotane co-treated with Dichlorodiphenyldichloroethane co-treated with Dichlorodiphenyl Dichloroethylene] results in decreased expression of AVBD1 mRNA (PMID 30307967)
- [DDT co-treated with o,p'-DDT co-treated with Mitotane co-treated with Dichlorodiphenyldichloroethane co-treated with Dichlorodiphenyl Dichloroethylene] results in decreased expression of AVBD6 mRNA (PMID 30307967)
- [DDT co-treated with o,p'-DDT co-treated with Mitotane co-treated with Dichlorodiphenyldichloroethane co-treated with Dichlorodiphenyl Dichloroethylene] results in decreased expression of AVBD7 mRNA (PMID 30307967)
- [DDT co-treated with o,p'-DDT co-treated with Mitotane co-treated with Dichlorodiphenyldichloroethane co-treated with Dichlorodiphenyl Dichloroethylene] results in increased expression of CYP17A1 mRNA (PMID 30307967)
- [DDT co-treated with o,p'-DDT co-treated with Mitotane co-treated with Dichlorodiphenyldichloroethane co-treated with Dichlorodiphenyl Dichloroethylene] results in decreased expression of DEFB4A mRNA (PMID 30307967)
- [DDT co-treated with o,p'-DDT co-treated with Mitotane co-treated with Dichlorodiphenyldichloroethane co-treated with Dichlorodiphenyl Dichloroethylene] results in increased expression of ELOVL2 mRNA (PMID 30307967)
- Dichlorodiphenyldichloroethane binds to and results in increased activity of ESR1 protein (PMID 33049310)
- [DDT co-treated with o,p'-DDT co-treated with Mitotane co-treated with Dichlorodiphenyldichloroethane co-treated with Dichlorodiphenyl Dichloroethylene] results in increased expression of SQLE mRNA (PMID 30307967)
